MNXR100315: Glycine betaine transport via proton symport (periplasm)

Reaction: PMF [side 1] + glycine betaine [side 1] = PMF [side 2] + glycine betaine [side 2]
Mass and charge balanced. Transport between compartments.
Compounds:
- PMF (MNXM01; mnx:PMF), H, charge 1, SMILES [H+]
- glycine betaine (MNXM289; chebi:17750), C5H11NO2, charge 0, SMILES C[N+](C)(C)CC(=O)[O-]
EC numbers: 2.A.1.6.-

The same reaction in each source database:
- BiGG GLYBt2pp (Glycine betaine transport via proton symport (periplasm)): Glycine betaine [cytosol] + H+ [cytosol] = Glycine betaine [periplasm] + H+ [periplasm]
- BiGG GLYBt2r (Glycine betaine transport via proton symport, reversible): Glycine betaine [cytosol] + H+ [cytosol] = Glycine betaine [extracellular] + H+ [extracellular]
- MetaCyc TRANS-RXN-29A (glycine betaine:proton symport): H+ [outside] + glycine betaine [outside] <=> H+ [inside] + glycine betaine [inside]
- Rhea 70679: glycine betaine(in) + H(+)(in) = glycine betaine(out) + H(+)(out)
- ModelSEED rxn05579 (Glycine betaine transport via proton symport, reversible; GLYBt2r; Glycine betaine transport via proton symport; TRANS-RXN-29A.cp; betaine (glycine betaine) transport in/out via proton symport; glycine betaine:proton symport): H+ [outside] + BET [outside] = H+ [inside] + BET [inside]
- ModelSEED rxn08638 (TRANS-RXN-29A.cp; Glycine betaine transport via proton symport; Glycine betaine transport via proton symport, reversible; betaine (glycine betaine) transport in/out via proton symport; glycine betaine:proton symport): H+ [outside] + BET [outside] = H+ [inside] + BET [inside]
- VMH GLYBt2r: h [extracellular] + glycine betaine [extracellular] => h [cytosol] + glycine betaine [cytosol]
- VMH GLYBt2rpp: h [periplasm] + glycine betaine [periplasm] => h [cytosol] + glycine betaine [cytosol]
